Reaction: (E)-3-(indol-3-yl)acrylate (MNXM1368685) + Reduced electron-transferring flavoprotein (MNXM162270) = Electron-transferring flavoprotein (MNXM2228) + indole-3-propanoate (MNXM57347)
Not balanced or not checked.

The same reaction in each source database:
- KEGG: 3-(1H-Indol-3-yl)propanoate + Electron-transferring flavoprotein <=> 3-Indoleacrylate + Reduced electron-transferring flavoprotein

Names: 3-(1H-indol-3-yl)propanoate:electron-transfer flavoprotein 2,3-oxidoreductase; 3-(aryl)acrylate reductase
EC numbers: 1.3.8.15 (3-(aryl)acrylate reductase)
Source identifiers: KEGG R12536
MetaNetX MNXR163889
